Class B Beta-arrestin2-dependent CCR5 signalosome retention with natural antibodies to CCR5
Class B β-arrestin2-dependent CCR5 signalosome retention with natural antibodies to CCR5. Assunta Venuti, et al. Sci Rep. 2016;6:39382. PMC5180096, F6

Upon stimulation with CCR5 Ab Pos, the CCR5 receptor associates with G protein and G protein-coupled receptor kinases (GRKs) induce receptor phosphorylation. β-arrestin1/2 can initiate desensitization, thus contributing to the internalization of CCR5 by clathrin-coated pits. In particular, β-arrestin2 accumulates in protein complexes with activated CCR5 and leads to activation and retention in the cytoplasm of MAP kinase ERK1. These events contribute to the formation of a CCR5 signalosome with β-arrestin2 and ERK1 into the cytosol, which remains stable from 150′ up to 48 h. The signalosome could be targeted for degradation with consequent de novo synthesis of the proteins complex (CCR5, β-arrestin2, ERK1). As a consequence, CCR5 reappears on the cell surface with long lasting kinetics (8 days).
